Type: protein
Organism: Homo sapiens

Targets:
1. [this protein] up-regulates MYOD1 (indirect). PMID 22944199
2. [this protein] up-regulates FZD1 by binding. PMID 15923619
3. [this protein] up-regulates FZD10 by binding. PMID 15923619
4. [this protein] up-regulates FZD3 by binding. PMID 15578921
5. [this protein] up-regulates LRP5 by binding. PMID 15923619, PMID 15578921

Regulator: WNT7B
Identifier: P56706
Protein name: Protein Wnt-7b